ZBTB24: innate immunity interactions
Curated in InnateDB. Organism: Homo sapiens.

- AES interacts with ZBTB24 (physical association). two hybrid, PMID 25416956